Regulon: ClgR regulon
Species: Corynebacterium jeikeium K411
Database: RegPrecise 3
Biological process: Proteolysis
Effector: DNA damage
Regulator family: XRE
Regulator locus tag: jk1122
Regulog: ClgR - Corynebacteriaceae
Regulator type: Transcription factor
Regulation mode: activator
Size: 7 genes in 5 operons
Method: comparative genomics reconstruction; positions are relative to the first gene's start codon

Regulated operons:
Operon clpC
  Site: GTTCGCTGACGGCGTAC at -209 (score 5.9)
  clpC (jk0299): Clp protease
Operon cg0892
  Site: GTTCGCTCTCAGCACAC at -75 (score 4.9)
  cg0892 (jk1606): Conserved hypothetical protein
Operon ylbL
  Site: GTGTGCTGAGAGCGAAC at -76 (score 4.8)
  ylbL (jk1605): Lon-like protease with PDZ domain
Operon clpP1-clpP2
  Site: GTGCGCTGACAGCGAAC at -111 (score 5.6)
  clpP1 (jk0544): Clp protease (subunit 1)
  clpP2 (jk0545): Clp protease (subunit 2)
Operon cg0297-recR
  Site: GTTCGCTAAGCGTGAAC at -126 (score 4.6)
  cg0297 (jk2011): Conserved hypothetical protein
  recR (jk2010): Recombination protein RecR
